L-asparagine biosynthesis in Bacteroides fragilis (strain YCH46)

Class: Amino-acid biosynthesis

Sub-pathway: L-asparagine from L-aspartate (ammonia route)
Step 1 of 1: Aspartate--ammonia ligase, gene asnA (BF3815), UniProt Q64PM4, EC 6.3.1.1
  L-aspartate + NH4(+) + ATP = L-asparagine + AMP + diphosphate + H(+) [RHEA:11372]
  Location: Cytoplasm
  Evidence for the pathway: by sequence model
